Triple-Negative Breast Cancer: A Brief Review About Epidemiology, Risk Factors, Signaling Pathways, Treatment and Role of Artificial Intelligence
Triple-Negative Breast Cancer: A Brief Review About Epidemiology, Risk Factors, Signaling Pathways, Treatment and Role of Artificial Intelligence. Nahlah Makki Almansour. Front Mol Biosci. 2022;9:836417. PMC8824427, F1

Schematic representation of Notch receptor activation and avenues for therapeutic intervention. The pathway is activated by ligand binding to Notch receptor, followed by proteolytic cleavage fy proteases. This releases the Notch intracellular domain, which is then transferred to nucleus for biding with C protein binding factor 1/Suppressor of Hairless/Lag-1 allowing conversion of complex from repressor to activator of Notch genes. From inhibition perspective, γ-secretase inhibitors and monoclonal antibodies can inhibit Notch ligands and receptors (; ).

Candidate Homo sapiens genes, from OCR of the figure and alias matching: NOTCH1, NOTCH2, NOTCH3, NOTCH4, PSMB6, YY1, DLL1, CCL4, CCL4L1
